Ortholog: phospholipid-hydroperoxide glutathione peroxidase
KEGG ortholog K05361
Symbol: GPX4
EC: 1.11.1.12

Reactions catalysed:
  Lipid hydroperoxide + 2 Glutathione <=> Lipid + Glutathione disulfide + 2 H2O (R03167)
  2 Glutathione + 5(S)-HPETE <=> Glutathione disulfide + 5(S)-HETE + H2O (R07034)
  2 Glutathione + 15(S)-HPETE <=> Glutathione disulfide + (15S)-15-Hydroxy-5,8,11-cis-13-trans-eicosatetraenoate + H2O (R07035)
  2 Glutathione + 12(S)-HPETE <=> Glutathione disulfide + 12(S)-HETE + H2O (R13043)

Pathways:
  Glutathione metabolism (map00480)
  Arachidonic acid metabolism (map00590)
  Metabolic pathways (map01100)
  Ferroptosis (map04216)

Diseases:
  Spondylometaphyseal dysplasia, Sedaghatian type (H01825)

Functional classification:
  Enzymes > 1. Oxidoreductases > 1.11  Acting on a peroxide as acceptor > 1.11.1  Peroxidases > 1.11.1.12  phospholipid-hydroperoxide glutathione peroxidase

Genes in model organisms:
  Homo sapiens (human): GPX4
  Mus musculus (house mouse): Gpx4
  Rattus norvegicus (rat): Gpx4
  Danio rerio (zebrafish): gpx4a, gpx4b

Cross-references:
  GO: 0047066

References:
  Sunde RA et al. Phospholipid hydroperoxide glutathione peroxidase: full-length pig blastocyst cDNA sequence and regulation by selenium status. Biochem Biophys Res Commun 193:905-11 (1993) PMID:8323565
